MNXR94759: 2-acyl-glycerophospho-ethanolamine acyltransferase (n-C14:1)

Reaction: diphosphate (MNXM11) + H(+) (MNXM1) + Phosphatidylethanolamine (ditetradec-7-enoyl, n-C14:1) (MNXM3693) + AMP (MNXM728294) = (9E)-tetradecenoic acid (MNXM1364443) + 2-Acyl-sn-glycero-3-phosphoethanolamine (n-C14:1) (MNXM3447) + ATP (MNXM3)
Mass and charge balanced.

The same reaction in each source database:
- BiGG 2AGPEAT141 (2-acyl-glycerophospho-ethanolamine acyltransferase (n-C14:1)): AMP C10H12N5O7P + Phosphatidylethanolamine (ditetradec-7-enoyl, n-C14:1) + Diphosphate = 2-Acyl-sn-glycero-3-phosphoethanolamine (n-C14:1) + ATP C10H12N5O13P3 + Tetradecenoate (n-C14:1)
